One subsystem of OptFlux repository model iTZ479, a genome-scale metabolic model of Thermotoga maritima MSB8: 2 reactions and 2 genes.

- L-Arabinose ⇌ L-Ribulose in the cytoplasm. L-arabinose isomerase (EC 5.3.1.4, 5.3.1.5), encoded by TM_0276.
- ATP + L-Ribulose ⇌ ADP + H+ + L-Ribulose 5-phosphate in the cytoplasm. L-ribulokinase (L-ribulose) (reversible), encoded by TM_0284.

Genes: TM_0276, TM_0284

Subsystem: Arabinose Metabolism